Organism: Homo sapiens
Location: Membrane; Single-pass membrane protein
Specific function: May be involved in transport vesicle docking to the plasma membrane
Domains: C2 (PF00168)

## Associated metabolites
Calcium

## References
PMID 14702039, PMID 15489334, PMID 17974005, PMID 10718198, PMID 11543631

Protein: Synaptotagmin-13 (gene SYT13, UniProt Q7L8C5, HMDBP08027, locus 11p12-p11); also called Synaptotagmin XIII, SytXIII